A lipid-related gene of Homo sapiens (LIPID MAPS Proteome Database).

EC Number: 1.1.1.21
Summary: This gene encodes a member of the aldo/keto reductase superfamily, which consists of more than 40 known enzymes and proteins. This member catalyzes the reduction of a number of aldehydes, including the aldehyde form of glucose, and is thereby implicated in the development of diabetic complications by catalyzing the reduction of glucose to sorbitol. Multiple pseudogenes have been identified for this gene. The nomenclature system used by the HUGO Gene Nomenclature Committee to define human aldo-keto reductase family members is known to differ from that used by the Mouse Genome Informatics database. [provided by RefSeq, Feb 2009]
Catalytic Activity: Alditol + NAD(P)(+) = aldose + NAD(P)H.
Enzyme Regulation: Cys-299 may regulate the kinetic and inhibition properties of the enzyme, but does not participate in catalysis.
Function: Catalyzes the NADPH-dependent reduction of a wide variety of carbonyl-containing compounds to their corresponding alcohols with a broad range of catalytic efficiencies.
Similarity: Belongs to the aldo/keto reductase family.
Subcellular Location: Cytoplasm.
Subunit: Monomer. {ECO
Tissue Specificity: Highly expressed in embryonic epithelial cells (EUE) in response to osmotic stress.
BioCyc pathways: acetone degradation I (to methylglyoxal); methylglyoxal degradation III
Reactome pathways: Pregnenolone biosynthesis
GO function: alditol:NADP+ 1-oxidoreductase activity (TAS); aldo-keto reductase (NADP) activity (TAS); electron carrier activity (TAS); glyceraldehyde oxidoreductase activity (IDA)
GO process: C21-steroid hormone biosynthetic process (TAS); carbohydrate metabolic process (TAS); daunorubicin metabolic process (IMP); doxorubicin metabolic process (IMP); response to stress (TAS); small molecule metabolic process (TAS); steroid metabolic process (TAS)
GO component: cytoplasm (IDA); cytosol (TAS); extracellular space (TAS); extracellular vesicular exosome (IDA); nucleus (IDA)
Domains: Aldo/keto reductase; Aldo/keto reductase subgroup; Aldo/keto reductase, conserved site; NADP-dependent oxidoreductase domain

The entry described above is AKR1B1, aldo-keto reductase family 1, member B1 (aldose reductase) (Homo sapiens).